Organism: Saccharomyces cerevisiae S288C
Source: YHTP2008, clusters from affinity purification and mass spectrometry

Subunits:
1. KIC1
2. SOG2

Related known complex: Hym1p-Kic1p-Sog2p complex

Complex: High-throughput cluster 208